An enzyme

## Reaction
  pregnan-21-ol + NADP+ = pregnan-21-al + NADPH + H+

## Reactions in KEGG
  Pregnan-21-al + NADPH + H+ <=> Pregnan-21-ol + NADP+ (R03044)

## Substrates
  pregnan-21-ol; NADP+

## Products
  pregnan-21-al; NADPH; H+

This enzyme is 21-hydroxysteroid dehydrogenase (NADP+).
EC 1.1.1.151
Class: Oxidoreductases > Acting on the CH-OH group of donors > With NAD+ or NADP+ as acceptor
Systematic name: 21-hydroxysteroid:NADP+ 21-oxidoreductase
Also called: 21-hydroxy steroid dehydrogenase; 21-hydroxy steroid (nicotinamide adenine dinucleotide phosphate) dehydrogenase; 21-hydroxy steroid dehydrogenase (nicotinamide adenine dinucleotide phosphate); NADP+-21-hydroxysteroid dehydrogenase; 21-hydroxysteroid dehydrogenase (NADP+)

## Comment
  Acts on a number of 21-hydroxycorticosteroids.

## History
  EC 1.1.1.151 created 1972

## References
  MONDER C and WHITE A. THE 21-HYDROXYSTEROID DEHYDROGENASES OF LIVER. A NICOTINAMIDE ADENINE DINUCLEOTIDE PHOSPHATE DEHYDROGENASE AND TWO NICOTINAMIDE ADENINE DINUCLEOTIDE DEHYDROGENASES. J Biol Chem 240:71-7 (1965) PMID:14253469
